Curated chemical-gene interactions, Comparative Toxicogenomics Database
Organism: Homo sapiens

The compound results in decreased expression of protein:
- BIRC5 (PMID 19589922)
- MAPT (PMID 16930453)
- NR3C1 (PMID 19255438)

The compound results in decreased expression of mRNA:
- BIRC5 (PMID 19589922)

The compound results in increased stability of protein:
- HIF1A (PMID 15741220)

The compound results in decreased degradation of protein:
- HMOX1 (PMID 19384570)

The compound results in decreased activity of protein:
- NR3C1 (PMID 19255438)

The compound affects the activity of protein:
- TP53 (PMID 35435491)

Interactions in context:
- the compound binds to and results in decreased activity of AR protein (PMID 25752796)
- the compound binds to and results in decreased activity of ESR1 protein (PMID 25752796)
- the compound inhibits the reaction [Dexamethasone results in increased expression of FKBP5 mRNA] (PMID 19255438)
- FLT4 protein inhibits the reaction [the compound results in decreased phosphorylation of MAPK1 protein] (PMID 21217783)
- FLT4 protein inhibits the reaction [the compound results in decreased phosphorylation of MAPK3 protein] (PMID 21217783)
- the compound inhibits the reaction [Terfenadine inhibits the reaction [KCNH2 protein results in increased transport of Thallium]] (PMID 21158687)
- the compound promotes the reaction [KCNH2 protein results in increased transport of Thallium] (PMID 21158687)
- the compound binds to and results in decreased activity of PGR protein (PMID 25752796)

Effects on cell and tissue processes:
- the compound results in decreased cell population proliferation, in Granulocyte Precursor Cells, Tumor Cells, Cultured (PMID 19589922)
- the compound results in decreased cell population proliferation, in Jurkat Cells (PMID 19589922)
- the compound results in decreased cell population proliferation, in Bone Marrow, Cell Line, Tumor (PMID 19589922)
- the compound results in decreased cell population proliferation, in U937 Cells (PMID 19589922)
- the compound results in decreased cell population proliferation, in HCT116 Cells (PMID 19589922)
- the compound results in decreased cell population proliferation, in HT29 Cells (PMID 19589922)
- the compound results in decreased cell population proliferation, in Blood Cells (PMID 19589922)
- the compound results in decreased cell population proliferation (PMID 19589922)
- the compound results in decreased cell population proliferation, in HeLa Cells (PMID 19589922)
- the compound results in decreased cell population proliferation, in Cells, Cultured (PMID 19589922)
- Cytarabine promotes the reaction [the compound results in decreased cell population proliferation], in Cells, Cultured (PMID 19589922)
- RRM2 protein inhibits the reaction [the compound results in decreased cell population proliferation], in HeLa Cells (PMID 19589922)
- the compound inhibits the reaction [shogaol results in decreased cellular metabolic process], in Uterus, Cell Line, Tumor (PMID 36341865)

Compound: Ciclopirox (MeSH D000077768)
